Organism: Campylobacter jejuni subsp. doylei (strain ATCC BAA-1458 / RM4099 / 269.97)

Sub-pathway: 5-amino-1-(5-phospho-D-ribosyl)imidazole from N(2)-formyl-N(1)-(5-phospho-D-ribosyl)glycinamide
Step 1 of 2: Phosphoribosylformylglycinamidine synthase subunit PurL, gene purL (JJD26997_0826), UniProt A7H373, EC 6.3.5.3
  N(2)-formyl-N(1)-(5-phospho-beta-D-ribosyl)glycinamide + L-glutamine + ATP + H2O = 2-formamido-N(1)-(5-O-phospho-beta-D-ribosyl)acetamidine + L-glutamate + ADP + phosphate + H(+) [RHEA:17129]
  Location: Cytoplasm
  Evidence for the pathway: by sequence model

Sub-pathway: 5-amino-1-(5-phospho-D-ribosyl)imidazole-4-carboxamide from 5-amino-1-(5-phospho-D-ribosyl)imidazole-4-carboxylate
Step 1 of 2: Phosphoribosylaminoimidazole-succinocarboxamide synthase, gene purC (JJD26997_1419), UniProt A7H4M4, EC 6.3.2.6
  5-amino-1-(5-phospho-D-ribosyl)imidazole-4-carboxylate + L-aspartate + ATP = (2S)-2-[5-amino-1-(5-phospho-beta-D-ribosyl)imidazole-4-carboxamido]succinate + ADP + phosphate + 2 H(+) [RHEA:22628]
  Evidence for the pathway: by sequence model

Sub-pathway: 5-formamido-1-(5-phospho-D-ribosyl)imidazole-4-carboxamide from 5-amino-1-(5-phospho-D-ribosyl)imidazole-4-carboxamide (10-formyl THF route)
Step 1 of 1: Bifunctional purine biosynthesis protein PurH, gene purH (JJD26997_0828), UniProt A7H375, EC 2.1.2.3, 3.5.4.10
  (6R)-10-formyltetrahydrofolate + 5-amino-1-(5-phospho-beta-D-ribosyl)imidazole-4-carboxamide = 5-formamido-1-(5-phospho-D-ribosyl)imidazole-4-carboxamide + (6S)-5,6,7,8-tetrahydrofolate [RHEA:22192]
  IMP + H2O = 5-formamido-1-(5-phospho-D-ribosyl)imidazole-4-carboxamide [RHEA:18445]
  Evidence for the pathway: by sequence model

Sub-pathway: IMP from 5-formamido-1-(5-phospho-D-ribosyl)imidazole-4-carboxamide
Step 1 of 1: Bifunctional purine biosynthesis protein PurH, gene purH (JJD26997_0828), UniProt A7H375, EC 2.1.2.3, 3.5.4.10
  (6R)-10-formyltetrahydrofolate + 5-amino-1-(5-phospho-beta-D-ribosyl)imidazole-4-carboxamide = 5-formamido-1-(5-phospho-D-ribosyl)imidazole-4-carboxamide + (6S)-5,6,7,8-tetrahydrofolate [RHEA:22192]
  IMP + H2O = 5-formamido-1-(5-phospho-D-ribosyl)imidazole-4-carboxamide [RHEA:18445]
  Evidence for the pathway: by sequence model

Pathway: IMP biosynthesis via de novo pathway (purine metabolism) in Campylobacter jejuni subsp. doylei (strain ATCC BAA-1458 / RM4099 / 269.97).
